Relations of Homo sapiens DDR1 in Comparative Toxicogenomics Database, through Pathway Commons
Gene-to-gene relations here were derived automatically, often by joining two papers through a shared chemical. They need not mean that one gene acts on the other.

DDR1 has its expression controlled by INS [PMID 28628672]; NOG [PMID 27188386]; TP53 [PMID 27634759].
DDR1 is affected by 3-isobutyl-1-methyl-7H-xanthine [PMID 28628672]; Resveratrol [PMID 23557933]; S-(1,2-dichlorovinyl)-L-cysteine [PMID 35811015]; aflatoxin B1 [PMID 20106945]; all-trans-retinoic acid [PMID 21934132, 23724009]; atrazine [PMID 22378314]; azoxystrobin [PMID 33512557]; benzo[a]pyrene [PMID 19770486, 23735875, 27901495, 32234424]; bisphenol A [PMID 29275510, 29552716, 31601247, 32156529]; bisphenol F [PMID 28628672]; butan-1-ol [PMID 29432896]; butanal [PMID 26079696]; cadmium atom [PMID 36321828]; caffeine [PMID 35688186]; calcitriol [PMID 26485663]; carbamazepine [PMID 24752500]; cetrorelix [PMID 18160741]; cisplatin [PMID 27392435]; cyclosporin A [PMID 25562108, 27989131]; desogestrel [PMID 18160741]; dexamethasone [PMID 28628672]; diazinon [PMID 22964155]; diclofenac [PMID 24752500]; diethylstilbestrol [PMID 15766595]; dorsomorphin [PMID 27188386].
DDR1 is affected by doxorubicin [PMID 29803840]; ethyl methanesulfonate [PMID 23649840]; formaldehyde [PMID 23649840]; indometacin [PMID 28628672]; isobutanol [PMID 29432896]; malathion [PMID 37047231]; methyl methanesulfonate [PMID 23649840]; nickel sulfate [PMID 22714537]; niclosamide [PMID 36318118]; picoxystrobin [PMID 33512557]; potassium dichromate [PMID 11678601]; pyrimidifen [PMID 33512557]; rotenone [PMID 33512557]; sodium arsenite [PMID 20371982, 24570342, 29301061]; tert-butyl hydroperoxide [PMID 15336504]; testosterone enanthate [PMID 18160741]; trichostatin A [PMID 26272509, 27188386]; valproic acid [PMID 23179753, 24383497, 24849673, 26272509, 27188386]; zoledronic acid [PMID 24714768].